Flecainide Action Pathway (SMP0000331, PW000384)

Organism: Homo sapiens
Category: Metabolite Pathway / Drug Action

Description
This pathway illustrates the flecainide targets involved in antiarrhythmic therapy. Contractile activity of cardiac myocytes is elicited via action potentials mediated by a number of ion channel proteins. During rest, or diastole, cells maintain a negative membrane potential; i.e. the inside the cell is negatively charged relative to the cellsŠ—È extracellular environment. Membrane ion pumps, such as the sodium-potassium ATPase and sodium-calcium exchanger (NCX), maintain low intracellular sodium (5 mM) and calcium (100 nM) concentrations and high intracellular potassium (140 mM) concentrations. Conversely, extracellular concentrations of sodium (140 mM) and calcium (1.8 mM) are relatively high and extracellular potassium concentrations are low (5 mM). At rest, the cardiac cell membrane is impermeable to sodium and calcium ions, but is permeable to potassium ions via inward rectifier potassium channels (I-K1), which allow an outward flow of potassium ions down their concentration gradient. The positive outflow of potassium ions aids in maintaining the negative intracellular electric potential. When cells reach a critical threshold potential, voltage-gated sodium channels (I-Na) open and the rapid influx of positive sodium ions into the cell occurs as the ions travel down their electrochemical gradient. This is known as the rapid depolarization or upstroke phase of the cardiac action potential. Sodium channels then close and rapidly activated potassium channels such as the voltage-gated transient outward delayed rectifying potassium channel (I-Kto) and the voltage-gated ultra rapid delayed rectifying potassium channel (I-Kur) open. These events make up the early repolarization phase during which potassium ions flow out of the cell and sodium ions are continually pumped out. During the next phase, known as the plateau phase, calcium L-type channels (I-CaL) open and the resulting influx of calcium ions roughly balances the outward flow of potassium channels. During the final repolarization phase, the voltage-gated rapid (I-Kr) and slow (I-Ks) delayed rectifying potassium channels open increasing the outflow of potassium ions and repolarizing the cell. The extra sodium and calcium ions that entered the cell during the action potential are extruded via sodium-potassium ATPases and NCX and intra- and extracellular ion concentrations are restored. In specialized pacemaker cells, gradual depolarization to threshold occurs via funny channels (I-f). Flecainide is a Class 1C antiarrhythmic drug. Like other Class 1 antiarrhythmic agents (e.g. quinidine), flecainide blocks sodium ion currents (I-Na) through voltage-gated sodium channels with preferential binding to channels in their open activated state. The therapeutic effects of flecainide are thought to arise from their slow dissociation from sodium channels, which alters the pattern of action potential propagation. Flecainide also blocks potassium currents via the voltage-gated rapid delayed rectifying potassium channel (I-Kr) and blocks the extrusion of calcium ions from the sarcoplasmic reticulum (SR) to the cytosol via the cardiac ryanodine receptor (RYR2) of the SR membrane. Flecainide shortens the action potential duration in Purkinje cells, but prolongs it in ventricular cells. Due to its proarrhythmic effects, flecainide increased mortality in patients recovering from myocardial infarctions in the CAST study. However, in the absence of heart disease, it is still used to maintain sinus rhythm in patients with supraventricular arrhythmias, such as atrial fibrillation, ventricular tachycardia and supraventricular tachycardia.

Reactions
1. Transport: 3 Sodium [Extracellular Space] + Calcium [Cytosol] => Calcium [Extracellular Space] + 3 Sodium [Cytosol]; transporter: Sodium/calcium exchanger 1 (SLC8A1)
2. Transport: Potassium [Cytosol] => Potassium [Extracellular Space]; transporter: Potassium channel subfamily K member 1 (KCNK1), ATP-sensitive inward rectifier potassium channel (IKATP) (KCNJ8, ABCC8, KCNJ11, ABCC9), Voltage-gated rapid delayed rectifying potassium channel (IKr) (KCNE2, KCNH2, ALG10B), Inward rectifier potassium channel (IK1) (KCNJ2, KCNJ4), Voltage-gated slow delayed rectifying potassium channel (IK5) (KCNQ1, KCNE1), Voltage-gated ultra rapid delayed rectifying potassium channel (DLG1, KCNA5), Voltage-gated rapidly activating transient outward delayed rectifying potassium channel (IKto) (KCNIP2, KCND3), Acetylcholine-activated potassium channel (IKACh) (KCNJ5, KCNJ3)
3. Transport: Sodium [Extracellular Space] + Potassium [Cytosol] => Sodium [Cytosol] + Potassium [Extracellular Space]; transporter: Potassium/sodium hyperpolarization-activated cyclic nucleotide-gated channel 4 (HCN4)
4. Transport: 3 Sodium [Cytosol] + 2 Potassium [Extracellular Space] => 3 Sodium [Extracellular Space] + 2 Potassium [Cytosol]; transporter: Sodium/potassium ATPase (ATP1B2, ATP1A1, ATP1B1, FXYD2, ATP1A4, ATP1A2, ATP1B3, ATP1A3)
5. Transport: Sodium [Extracellular Space] => Sodium [Cytosol]; transporter: Voltage-gated sodium channel (INa) (SCN5A, SNTB1, SNTB2, SNTA1)
6. Adenosine triphosphate [Cardiomyocyte, Cytosol] + Water [Cardiomyocyte, Cytosol] + Calcium [Cardiomyocyte, Cytosol] => Adenosine diphosphate [Cardiomyocyte, Cytosol] + Phosphate [Cardiomyocyte, Cytosol] + Calcium [Cardiomyocyte, sarcoplasmic reticulum]; enzyme: Sarcoplasmic/endoplasmic reticulum calcium ATPase 2 (ATP2A2) in sarcoplasmic reticulum; EC 3.6.3.8
7. Transport: Calcium [Extracellular Space] => Calcium [Cytosol]; transporter: Voltage-gated T-type calcium channel (ICaT) (CACNA1G, CACNA1H), Voltage-depenent L-type calcium channel (CACNA2D2, CACNB1, CACNA1C)
8. Transport: Calcium [Cytosol] => Calcium [sarcoplasmic reticulum]; transporter: Ryanodine receptor 2 (RYR2)
9. Troponin + Calcium => Calcium_Troponin; in Cytoplasm

Regulation
Activation (+): cAMP-dependent protein kinase catalytic subunit alpha (PRKACA) [Cytosol]; cAMP-dependent protein kinase type I-alpha regulatory subunit (PRKAR1A) [Cytosol]; G-protein signalling cascade; Beta-1 adrenergic receptor (ADRB1) [Cell Membrane]
Activation (+): cAMP-dependent protein kinase catalytic subunit alpha (PRKACA) [Cytosol]; cAMP-dependent protein kinase catalytic subunit alpha activates Voltage-depenent L-type calcium channel; Voltage-depenent L-type calcium channel (CACNA2D2, CACNA1C, CACNB1) [Cell Membrane]
Activation (+): cAMP-dependent protein kinase catalytic subunit alpha (PRKACA) [Cytosol]; cAMP-dependent protein kinase catalytic subunit alpha activates Ryanodine receptor 2; Ryanodine receptor 2 (RYR2) [sarcoplasmic reticulum]
Activation (+): Calcium [Cytosol]; Calcium activates Ryanodine receptor 2; Ryanodine receptor 2 (RYR2) [sarcoplasmic reticulum]
Activation (+): G-protein signalling cascade; Muscarinic acetylcholine receptor M2 (CHRM2) [Cell Membrane]; Acetylcholine-activated potassium channel (IKACh) (KCNJ5, KCNJ3)
Inhibition (-): Cardiac phospholamban inhibits Sarcoplasmic/endoplasmic reticulum calcium ATPase 2; Sarcoplasmic/endoplasmic reticulum calcium ATPase 2 (ATP2A2); Cardiac phospholamban (PLN) [sarcoplasmic reticulum]
Inhibition (-): Flecainide inhibition of Voltage-gated sodium channel; Flecainide; Voltage-gated sodium channel (INa) (SNTA1, SNTB2, SCN5A, SNTB1) [Cell Membrane]
Inhibition (-): Flecainide inhibition of Voltage-gated rapid delayed rectifying potassium channel; Voltage-gated rapid delayed rectifying potassium channel (IKr) (ALG10B, KCNE2, KCNH2) [Cell Membrane]; Flecainide
Inhibition (-): Flecainide inhibition of Sarcoplasmic/endoplasmic reticulum calcium ATPase 2; Sarcoplasmic/endoplasmic reticulum calcium ATPase 2 (ATP2A2) [Cell Membrane]; Flecainide
Inhibition (-): Ryanodine receptor 2 (RYR2) [Cell Membrane]; Flecainide inhibition of Ryanodine receptor 2; Flecainide
[Calcium:Troponin] activates (+) Tropomyosin (TPM1, TPM2)

Linked pathways
G-protein signalling cascade; Cardiac phospholamban inhibits Sarcoplasmic/endoplasmic reticulum calcium ATPase 2; cAMP-dependent protein kinase catalytic subunit alpha activates Voltage-depenent L-type calcium channel; cAMP-dependent protein kinase catalytic subunit alpha activates Ryanodine receptor 2; Calcium activates Ryanodine receptor 2; Muscle Contraction via Tropomyosin; Flecainide inhibition of Voltage-gated sodium channel; Flecainide inhibition of Voltage-gated rapid delayed rectifying potassium channel; Flecainide inhibition of Sarcoplasmic/endoplasmic reticulum calcium ATPase 2; Flecainide inhibition of Ryanodine receptor 2

Proteins
Ryanodine receptor 2 (RYR2, Q92736); Sodium channel protein type 5 subunit alpha (SCN5A, Q14524); Troponin; Inward rectifier potassium channel 2 (KCNJ2, P63252); Voltage-dependent L-type calcium channel subunit alpha-1C (CACNA1C, Q13936); Potassium voltage-gated channel subfamily H member 2 (KCNH2, Q12809); Potassium voltage-gated channel subfamily KQT member 1 (KCNQ1, P51787); Voltage-dependent calcium channel subunit alpha-2/delta-2 (CACNA2D2, Q9NY47); Voltage-dependent T-type calcium channel subunit alpha-1G (CACNA1G, O43497); Voltage-dependent T-type calcium channel subunit alpha-1H (CACNA1H, O95180); Voltage-dependent L-type calcium channel subunit beta-1 (CACNB1, Q02641); Beta-1 adrenergic receptor (ADRB1, P08588); cAMP-dependent protein kinase type I-alpha regulatory subunit (PRKAR1A, P10644); Potassium voltage-gated channel subfamily E member 1 (KCNE1, P15382); Kv channel-interacting protein 2 (KCNIP2, Q9NS61); Potassium voltage-gated channel subfamily E member 2 (KCNE2, Q9Y6J6); G protein-activated inward rectifier potassium channel 1 (KCNJ3, P48549); G protein-activated inward rectifier potassium channel 4 (KCNJ5, P48544); Inward rectifier potassium channel 4 (KCNJ4, P48050); Potassium voltage-gated channel subfamily D member 3 (KCND3, Q9UK17); Potassium channel subfamily K member 1 (KCNK1, O00180); Sodium/potassium-transporting ATPase subunit alpha-2 (ATP1A2, P50993); ATP-sensitive inward rectifier potassium channel 8 (KCNJ8, Q15842); Sodium/potassium-transporting ATPase subunit alpha-3 (ATP1A3, P13637); ATP-binding cassette sub-family C member 8 (ABCC8, Q09428); ATPase, (Na+)/K+ transporting, beta 4 polypeptide (B7ZKV8); Sodium/potassium-transporting ATPase subunit gamma (FXYD2, P54710); Beta-1-syntrophin (SNTB1, Q13884); ATP-binding cassette sub-family C member 9 (ABCC9, O60706); Sodium/potassium-transporting ATPase subunit beta-3 (ATP1B3, P54709); Potassium voltage-gated channel subfamily A member 5 (KCNA5, P22460); Disks large homolog 1 (DLG1, Q12959); Sarcoplasmic/endoplasmic reticulum calcium ATPase 2 (ATP2A2, P16615); Sodium/calcium exchanger 1 (SLC8A1, P32418); Muscarinic acetylcholine receptor M2 (CHRM2, P08172); cAMP-dependent protein kinase catalytic subunit alpha (PRKACA, P17612); Sodium/potassium-transporting ATPase subunit beta-1 (ATP1B1, P05026); Sodium/potassium-transporting ATPase subunit beta-2 (ATP1B2, P14415); Beta-2-syntrophin (SNTB2, Q13425); Alpha-1-syntrophin (SNTA1, Q13424); Sodium/potassium-transporting ATPase subunit alpha-4 (ATP1A4, Q13733); Cardiac phospholamban (PLN, P26678); Potassium/sodium hyperpolarization-activated cyclic nucleotide-gated channel 4 (HCN4, Q9Y3Q4); Sodium/potassium-transporting ATPase subunit alpha-1 (ATP1A1, P05023); ATP-sensitive inward rectifier potassium channel 11 (KCNJ11, Q14654); Putative Dol-P-Glc:Glc(2)Man(9)GlcNAc(2)-PP-Dol alpha-1,2-glucosyltransferase (ALG10B, Q5I7T1); Tropomyosin beta chain (TPM2, P07951); Tropomyosin alpha-1 chain (TPM1, P09493)

Metabolites
Adenosine diphosphate; Adenosine triphosphate; Calcium; Flecainide; Phosphate; Potassium; Sodium; Water

References
PMID 17139288, PMID 12358675, PMID 12454206, PMID 19376164, PMID 8576247, PMID 11043403, PMID 15489334